MNXR174331: 4-alpha-D-{(1->4)-alpha-D-glucano}trehalose trehalohydrolase

Reaction: alpha,alpha-trehalose + a maltodextrin = a maltooligosyl-trehalose
Not balanced or not checked.
Compounds:
- alpha,alpha-trehalose (MNXM1364185; chebi:16551), C12H22O11, charge 0, SMILES OC[C@H]1O[C@H](O[C@H]2O[C@H](CO)[C@@H](O)[C@H](O)[C@H]2O)[C@H](O)[C@@H](O)[C@@H]1O
- a maltodextrin (MNXM727738; metacycM:Maltodextrins), C18H31O16*, charge 0, SMILES [*]O[C@H]1[C@H](O)[C@@H](O)[C@@H](O[C@H]2[C@H](O)[C@@H](O)[C@@H](O[C@H]3[C@H](O)[C@@H](O)C(O)O[C@@H]3CO)O[C@@H]2CO)O[C@@H]1CO
- a maltooligosyl-trehalose (MNXM727353; metacycM:MALTOOLIGOSYLTREHALOSE), C18H31O16*, charge 0, SMILES [*]O[C@H]1[C@H](O)[C@@H](O)[C@@H](O[C@H]2[C@H](O)[C@@H](O)[C@@H](O[C@H]3O[C@H](CO)[C@@H](O)[C@H](O)[C@H]3O)O[C@@H]2CO)O[C@@H]1CO
EC numbers: 3.2.1.141 (4-alpha-D-{(1->4)-alpha-D-glucano}trehalose trehalohydrolase)

The same reaction in each source database:
- ModelSEED rxn17922 (4-alpha-D-{(1->4)-alpha-D-glucano}trehalose trehalohydrolase; 3.2.1.141-RXN.c; 4-alpha-D-[(1->4)-alpha-D-glucano]trehalose glucanohydrolase (trehalose-producing); malto-oligosyltrehalose trehalohydrolase): MALTOOLIGOSYLTREHALOSE = TRHL + Maltodextrins
